# (Gal)4 (GlcNAc)6 (LFuc)1 (Man)3 (Neu5Ac)4 (Asn)1
KEGG glycan G10969

## Properties
- Mass: 3665.3 (Asn)
- Composition: (Gal)4 (GlcNAc)6 (LFuc)1 (Man)3 (Neu5Ac)4 (Asn)1
